Siglece
Organism: Mus musculus
Protein name: Sialic acid-binding Ig-like lectin 12

Ligands in cell-cell communication lists:
1. Lgals3bp (Galectin-3-binding protein): listed by ConnectomeDB2025; inferred from the human pair; PMID 25320078
2. Muc1 (Mucin-1): listed by ConnectomeDB2025; inferred from the human pair; PMID 27595232